GCK (Homo sapiens): relations recorded in Comparative Toxicogenomics Database
This database curates links between chemicals and genes. Its gene-to-gene pairs are inferred by rule, often only because both genes are linked to the same chemical, so the cited papers may not show a direct effect.

GCK has its expression controlled by INS; NR1I2 [PMID 26616219]; SIRT1 [PMID 21163946].
GCK has its state changed by ABCC1 [PMID 12018890, 23052202, 26598702]; AQP9 [PMID 15336539, 16968895, 19100828, 23563754, 25953102, 26598702]; CSF3 [PMID 22940758, 26598702]; SLC2A1 [PMID 17064664, 26598702].
GCK is affected by 1-methylphenanthrene [PMID 17690111]; 17beta-estradiol [PMID 31614463]; 4,4'-sulfonyldiphenol [PMID 31121516, 36674557]; 6-chloro-2,3,4,9-tetrahydro-1H-carbazole-1-carboxamide [PMID 21163946]; 8-Br-cAMP [PMID 22079614]; Arsenic [PMID 21291286]; Arsenic Trioxide [PMID 26598702]; Resveratrol [PMID 21163946]; aflatoxin B1 [PMID 19770486, 27153756, 30157460]; all-trans-retinoic acid [PMID 34742744]; atorvastatin [PMID 26616219]; benzamide [PMID 19758809]; benzo[a]pyrene [PMID 17690111, 27901495]; benzo[b]fluoranthene [PMID 17690111]; bisphenol A [PMID 22946080, 23328667, 24793715, 25181051, 31121516, 37570835]; bisphenol F [PMID 31121516, 31601247]; cyclosporin A [PMID 27989131]; dibenz[a,h]anthracene [PMID 17690111]; dibenzo[a,l]pyrene [PMID 17690111]; fluoranthene [PMID 17690111]; folic acid [PMID 21867686]; fulvestrant [PMID 31601247]; imatinib methanesulfonate [PMID 19208803]; metformin [PMID 33651899]; mono(2-ethylhexyl) phthalate [PMID 31228551, 38048874].
GCK is affected by rifampicin [PMID 26616219]; sodium arsenite [PMID 23648393, 29301061]; valproic acid [PMID 25064622, 25979313, 29154799]; vanillic acid [PMID 33651899].